Relations of Homo sapiens IDP(3-) in HumanCyc, through Pathway Commons
Pathway Commons derived these pairs by rule from the database's reactions. Any PMIDs belong to those reactions, and may not test the pair.

IDP(3-) is produced from ITP(4-) [PMID 8995405, 9364474, 10510450, 10681547, 11929769, 12694193 and 2 more]; oxaloacetate(2-).